SynGO synapse annotation of USP6
Organism: Homo sapiens
Type: Gene Ontology causal activity model
Rationale: Figure 5: overexpression of deubiquitinating enzyme USP6 (construct described in Fig. 1c) in mouse cortex and hippocampus increased abundance levels for NMDAR subunits (GRIN1/2A/2B) and PSD95 (DLG4) but not AMPARs (GRIA1/2) nor synaptophysin. Figure 5d: overexpressed USP6 is present in synaptosomal and PSD biochemical fractions prepared from mouse cortex. Figure 6: USP6 interacts with NMDA receptors as demonstrated by coimmunoprecipitations in mouse brain lysates. Figure 7: USP6 attenuates NMDA receptor ubiquitination and enhances NMDA receptor stabilization. Figure 8: USP6 depletion reduces GluN1 expression in ESC-derived human excitatory neurons. Finally, authors summarise with a cartoon in Figure 9.. Experimental description: M&M: "CAM-USP6 and Nestin-USP6 transgenic mice were produced by Cyagen Biosciences. Briefly, the sequence of the CamK2a promoter (1,294 bp) or the Nestin promoter and the coding sequence of USP6 (NM_004505.2) with a C-terminal HA tag were inserted into a PiggyBac vector to generate a pPB[Exp]-Promoter>hUSP6/HA construct." note that this NCBI GenBank accession is the human protein sequence

Annotated activities:
1. activity of USP6 [cell fractionation, direct assay, knockout, qualitative western immunoblotting: PMID 31841517]
   part of: regulation of postsynaptic neurotransmitter receptor internalization (occurs in glutamatergic synapse (part of hippocampal formation)) [PMID 31841517]

Gene products: USP6